Biosynthesis of siderophore group nonribosomal peptides in Levilactobacillus brevis
Subsystem of Ankrah2021 - Genome scale metabolic model of Drosophila gut microbe Lactobacillus brevis (BioModels MODEL2002040005), a genome-scale metabolic model of Levilactobacillus brevis. It holds 1 reaction and 1 gene.

1. Isochorismatase (ICHORT), EC 3.3.2.1
   H2O + Isochorismate -> 2,3-Dihydro-2,3-dihydroxybenzoate + Pyruvate  (cytoplasm)
   Genes: LbDm2_0286